A compound

## Properties
Formula: C23H32O3
Exact mass: 356.2351
Mol weight: 356.50

## Classification
Lipids > ST  Sterol lipids > ST02 Steroids > ST0201 C18 steroids (estrogens) and derivatives

Name of this compound: Estradiol valerate
KEGG compound C12859

## Comment
Same as: D01413

## Cross-references
CAS: 979-32-8
PubChem: 583248
ChEBI: 31561
LIPIDMAPS: LMST02010039
NIKKAJI: J7.207I
